MNXR177451: RXN-9212.c

Reaction: quinidine + quinine + NADP(+) = 2 quinidinone + NADPH
Not balanced or not checked.
Compounds:
- quinidine (MNXM1371402; chebi:28593), C20H24N2O2, charge 0, SMILES C=C[C@H]1CN2CC[C@H]1C[C@@H]2[C@@H](O)C1=CC=NC2=CC=C(OC)C=C21
- quinine (MNXM2862; chebi:137041), C20H25N2O2, charge 1, SMILES C=C[C@H]1C[N@@H+]2CC[C@H]1C[C@H]2[C@H](O)C1=CC=NC2=C1C=C(OC)C=C2
- NADP(+) (MNXM5; chebi:58349), C21H25N7O17P3, charge -3, SMILES NC(=O)C1=CC=C[N+]([C@@H]2O[C@H](COP(=O)([O-])OP(=O)([O-])OC[C@H]3O[C@@H](N4C=NC5=C4N=CN=C5N)[C@H](OP(=O)([O-])[O-])[C@@H]3O)[C@@H](O)[C@H]2O)=C1
- quinidinone (MNXM735611; metacycM:CPD-9848), C20H22N2O2, charge 0, SMILES C=C[C@@H]1CN2CC[C@@H]1CC2C(=O)C1=CC=NC2=C1C=C(OC)C=C2
- NADPH (MNXM738702; chebi:57783), C21H26N7O17P3, charge -4, SMILES NC(=O)C1=CN([C@@H]2O[C@H](COP(=O)([O-])OP(=O)([O-])OC[C@H]3O[C@@H](N4C=NC5=C4N=CN=C5N)[C@H](OP(=O)([O-])[O-])[C@@H]3O)[C@@H](O)[C@H]2O)C=CC1

The same reaction in each source database:
- ModelSEED rxn25455 (RXN-9212.c): NADPH + 3 H+ + 2 Quinidinone = NADP + Quinine + Quinidine
